Organism: Homo sapiens
General function: Involved in calcium ion binding
Specific function: Myosin regulatory subunit that plays an important role in regulation of both smooth muscle and nonmuscle cell contractile activity via its phosphorylation. Phosphorylation triggers actin polymerization in vascular smooth muscle. Implicated in cytokinesis, receptor capping, and cell locomotion
Domains: efhand (PF00036)

## Associated metabolites
Calcium

## Gene Ontology
Function: cation binding; calcium ion binding; binding; metal ion binding; ion binding

## References
PMID 14702039, PMID 15489334, PMID 11942626, PMID 11436981, PMID 10965042, PMID 12429016, PMID 12589046, PMID 15946647, PMID 18480596

Protein: Myosin regulatory light chain 12B (gene MYL12B, UniProt O14950, HMDBP07817, locus 18p11.31); also called MLC-2, MLC-2A, MLC20, Myosin regulatory light chain 2-B, smooth muscle isoform, Myosin regulatory light chain 20 kDa, Myosin regulatory light chain MRLC2, SHUJUN-1